Proteome-transcriptome alignment of molecular portraits achieved by self-contained gene set analysis: Consensus colon cancer subtypes case study
Proteome-transcriptome alignment of molecular portraits achieved by self-contained gene set analysis: Consensus colon cancer subtypes case study. Galina Glazko, et al. PLoS One. 2019;14(8):e0221444. PMC6705791, Fig 6

Major changes in network’s hub proteins (in red).

Possible Homo sapiens genes, matched automatically to the figure's text: TAP2, HLA-DRA, CD74, HLA-DOB, PSME1, TAPBP, HSPA6, PDIA3, PSME3, TST, HLA-G, PSME2, HLA-C, CTSB, HLA-DRB4, A2M, HLA-B, HLA-E, B2M
